Purine and Pyrimidine Biosynthesis in Salmonella pan-reactome
Subsystem of iYS1720, a genome-scale metabolic model of Salmonella pan-reactome. It holds 25 reactions and 22 genes.

- ATP + L-Glutamine + H2O + UTP => ADP + CTP + L-Glutamate + 2 H+ + Phosphate in the cytosol. CTP synthase (glutamine) (EC 6.3.4.2), encoded by PyrG. Rhea 26427, 26429; KEGG R00573; MetaNetX MNXR96945.
- (S)-Dihydroorotate + Ubiquinone-8 => Orotate + Ubiquinol-8 in the cytosol. Dihydoorotic acid dehydrogenase (quinone8), encoded by PyrD. Rhea 28689, 28688; MetaNetX MNXR97418.
- Orotidine 5'-phosphate + Diphosphate <=> Orotate + 5-Phospho-alpha-D-ribose 1-diphosphate in the cytosol. Orotate phosphoribosyltransferase (EC 2.4.2.10), encoded by PyrE. Rhea 10381, 10383; KEGG R01870; MetaNetX MNXR102231.
- L-Glutamine + H2O + 5-Phospho-alpha-D-ribose 1-diphosphate => L-Glutamate + Diphosphate + 5-Phospho-beta-D-ribosylamine in the cytosol. Glutamine phosphoribosyldiphosphate amidotransferase (EC 2.4.2.14), encoded by PurF. Rhea 14905, 14908; KEGG R01072; MetaNetX MNXR100287.
- ATP + Glycine + 5-Phospho-beta-D-ribosylamine <=> ADP + N1-(5-Phospho-D-ribosyl)glycinamide + H+ + Phosphate in the cytosol. Phosphoribosylglycinamide synthase (EC 6.3.4.13), encoded by PurD. KEGG R04144; MetaNetX MNXR103139.
- 10-Formyltetrahydrofolate + N1-(5-Phospho-D-ribosyl)glycinamide <=> N2-Formyl-N1-(5-phospho-D-ribosyl)glycinamide + H+ + 5,6,7,8-Tetrahydrofolate in the cytosol. Phosphoribosylglycinamide formyltransferase (EC 2.1.2.2), encoded by PurN. Rhea 15053, 15054; KEGG R04325; MetaNetX MNXR99623.
- ATP + N2-Formyl-N1-(5-phospho-D-ribosyl)glycinamide + L-Glutamine + H2O => ADP + 2-(Formamido)-N1-(5-phospho-D-ribosyl)acetamidine + L-Glutamate + H+ + Phosphate in the cytosol. Phosphoribosylformylglycinamidine synthase (EC 6.3.5.3), encoded by PurG. Rhea 17132, 17129; MetaNetX MNXR138721.
- ATP + 2-(Formamido)-N1-(5-phospho-D-ribosyl)acetamidine => ADP + 5-amino-1-(5-phospho-D-ribosyl)imidazole + 2 H+ + Phosphate in the cytosol. Phosphoribosylaminoimidazole synthase (EC 6.3.3.1), encoded by None. Rhea 23033, 23032; MetaNetX MNXR138720.
- 5-amino-1-(5-phospho-D-ribosyl)imidazole + ATP + Bicarbonate => 5-phosphoribosyl-5-carboxyaminoimidazole + ADP + H+ + Phosphate in the cytosol. Phosphoribosylaminoimidazole carboxylase (EC 6.3.4.18), encoded by PurK (can also be spontaneous). Rhea 19318, 19320; MetaNetX MNXR95644.
- 5-amino-1-(5-phospho-D-ribosyl)imidazole-4-carboxylate <=> 5-phosphoribosyl-5-carboxyaminoimidazole in the cytosol. Phosphoribosylaminoimidazole carboxylase (mutase rxn) (EC 5.4.99.18), encoded by PurE. Rhea 13194, 13196; KEGG R07405; MetaNetX MNXR95645.
- 10-Formyltetrahydrofolate + 5-Amino-1-(5-Phospho-D-ribosyl)imidazole-4-carboxamide <=> 5-Formamido-1-(5-phospho-D-ribosyl)imidazole-4-carboxamide + 5,6,7,8-Tetrahydrofolate in the cytosol. Phosphoribosylaminoimidazolecarboxamide formyltransferase (EC 2.1.2.3), encoded by PurH. Rhea 22192, 22193; KEGG R04560; MetaNetX MNXR95639.
- H2O + IMP <=> 5-Formamido-1-(5-phospho-D-ribosyl)imidazole-4-carboxamide in the cytosol. IMP cyclohydrolase (EC 2.1.2.3, 3.5.4.10), encoded by PurH. Rhea 18446, 18445; KEGG R01127; MetaNetX MNXR100783.
- ATP + Formate + N1-(5-Phospho-D-ribosyl)glycinamide => ADP + N2-Formyl-N1-(5-phospho-D-ribosyl)glycinamide + H+ + Phosphate in the cytosol. GAR transformylase-T (EC 2.1.2.-), encoded by PurT. Rhea 24830, 24832; KEGG R06974; MetaNetX MNXR100042.
- (S)-Dihydroorotate + Menaquinone 8 => Menaquinol 8 + Orotate in the cytosol. Dihydroorotic acid (menaquinone-8), encoded by PyrD. Rhea 29200, 29201; MetaNetX MNXR97421.
- (S)-Dihydroorotate + H2O <=> N-Carbamoyl-L-aspartate + H+ in the cytosol. Dihydroorotase (EC 3.5.2.3), encoded by PyrC. Rhea 24296, 24298; KEGG R01993; MetaNetX MNXR97428.
- H+ + Orotidine 5'-phosphate => CO2 + UMP in the cytosol. Orotidine-5'-phosphate decarboxylase (EC 4.1.1.23), encoded by PyrF. Rhea 11597, 11599; KEGG R00965; MetaNetX MNXR102190.
- 5-amino-1-(5-phospho-D-ribosyl)imidazole-4-carboxylate + L-Aspartate + ATP => (S)-2-[5-Amino-1-(5-phospho-D-ribosyl)imidazole-4-carboxamido]succinate + ADP + H+ + Phosphate in the cytosol. Phosphoribosylaminoimidazolesuccinocarboxamide synthase (EC 6.3.2.6), encoded by PurC. Rhea 22631, 22628; KEGG R04591; MetaNetX MNXR108987.
- (S)-2-[5-Amino-1-(5-phospho-D-ribosyl)imidazole-4-carboxamido]succinate <=> 5-Amino-1-(5-Phospho-D-ribosyl)imidazole-4-carboxamide + Fumarate in the cytosol. Adenylosuccinate lyase (EC 4.3.2.2), encoded by PurB. Rhea 23920, 23923; KEGG R04559; MetaNetX MNXR108966.
- N6-(1,2-Dicarboxyethyl)-AMP <=> AMP + Fumarate in the cytosol. Adenylsuccinate lyase (EC 4.3.2.2), encoded by PurB. Rhea 16854, 16853; KEGG R01083; MetaNetX MNXR95493.
- Aminoimidazole-riboside + ATP => ADP + 5-amino-1-(5-phospho-D-ribosyl)imidazole + H+ in the cytosol. Aminoimidazole riboside kinase, encoded by None. MetaNetX MNXR95647.
- L-Aspartate + Carbamoyl phosphate => N-Carbamoyl-L-aspartate + H+ + Phosphate in the cytosol. Aspartate carbamoyltransferase (EC 2.1.3.2), encoded by PyrI and PyrB. Rhea 20015, 20014; KEGG R01397; MetaNetX MNXR96080.
- L-Aspartate + GTP + IMP => N6-(1,2-Dicarboxyethyl)-AMP + GDP + 2 H+ + Phosphate in the cytosol. Adenylosuccinate synthase (EC 6.3.4.4), encoded by PurA. Rhea 15755, 15756; KEGG R01135; MetaNetX MNXR95495.
- GMP + 2 H+ + NADPH => IMP + NADP+ + Ammonium in the cytosol. GMP reductase (EC 1.7.1.7), encoded by GuaC. Rhea 17186, 17188; KEGG R01134; MetaNetX MNXR100382.
- H2O + IMP + NAD+ => H+ + NADH + Xanthosine 5'-phosphate in the cytosol. IMP dehydrogenase (EC 1.1.1.205), encoded by GuaB. Rhea 11711, 11710; KEGG R01130; MetaNetX MNXR100830.
- ATP + L-Glutamine + H2O + Xanthosine 5'-phosphate => AMP + L-Glutamate + GMP + 2 H+ + Diphosphate in the cytosol. GMP synthase (EC 6.3.5.2), encoded by GuaA. Rhea 11680, 11682; KEGG R01231; MetaNetX MNXR100384.